Organism: Corynebacteriaceae
Source: RegPrecise 3
Regulator type: Transcription factor
Regulation mode: repressor
Genomes: Corynebacterium efficiens YS-314 (1 genes); Corynebacterium glutamicum ATCC 13032 (1 genes); Corynebacterium diphtheriae NCTC 13129 (7 genes); Corynebacterium jeikeium K411 (6 genes); Corynebacterium urealyticum DSM 7109 (2 genes); Corynebacterium aurimucosum ATCC 700975 (5 genes); Corynebacterium amycolatum SK46 (5 genes); Corynebacterium kroppenstedtii DSM 44385 (6 genes)
Most common sites: ATGTTCATGCCATTGAACAT, CTGTTCAATGCGTTGAACAT, AAGTTCAATGCATTGAACTT, AAATTCAATACGCTGAACAG, AAGTTCAATACATTGTTGTT, AAGTTCGGGTCATTGAACTT

Regulated gene orthologs, most conserved first:
- mntR (Mn-dependent transcriptional regulator MntR, DtxR family): 5 of 8 genomes (DIP0619, jk1485, cauri_0335, CORAM0001_0538, ckrop_1571)
- nrdI2 (Ribonucleotide reduction protein NrdI): 3 of 8 genomes (DIP1923, jk0226, ckrop_3000)
- nrdF2 (Ribonucleoside-diphosphate reductase, beta subunit): 3 of 8 genomes (DIP1924, jk0225, ckrop_0016)
- mtsB (Manganese ABC transporter, ATP-binding protein): 3 of 8 genomes (jk1487, cur_0526, ckrop_1573)
- mntT (Predicted manganese transporter): 2 of 8 genomes (CE1566, cg1623)
- mntA (Manganese ABC transporter, substrate-binding protein): 2 of 8 genomes (DIP0615, CORAM0001_0534)
- mntB (Manganese ABC transporter, ATP-binding protein): 2 of 8 genomes (DIP0616, CORAM0001_0535)
- mntC (Manganese ABC transporter, permease protein 1): 2 of 8 genomes (DIP0617, CORAM0001_0536)
- mntD (Manganese ABC transporter, permease protein 2): 2 of 8 genomes (DIP0618, CORAM0001_0537)
- mtsA (Manganese ABC transporter, substrate-binding protein): 2 of 8 genomes (jk1486, ckrop_1572)
- mtsC (Manganese ABC transporter, permease protein): 2 of 8 genomes (jk1488, ckrop_1574)
- mtsCA (Manganese ABC transporter, permease and substrate-binding protein): 1 of 8 genomes (cur_0525)
- mntM (Manganese ABC transporter, substrate-binding protein): 1 of 8 genomes (cauri_0334)
- mntN (Manganese ABC transporter, ATP-binding protein): 1 of 8 genomes (cauri_0333)
- mntO (Manganese ABC transporter, permease protein 2): 1 of 8 genomes (cauri_0332)
- mntQ (Manganese ABC transporter, permease protein 2): 1 of 8 genomes (cauri_0331)

Regulog: MntR - Corynebacteriaceae
Biological process: Manganese homeostasis
Effector: Manganese ion, (Mn2+)
Regulator family: DtxR
